BPNT1 (3(2), 5-bisphosphate nucleotidase 1)
Signalling relations curated in SPIKE. Organism: Homo sapiens.

Interacts with: IKBKE (Y2H) [PMID 17145710]; TRAF6 (Y2H) [PMID 17145710]